A lipid-related gene of Macaca mulatta (LIPID MAPS Proteome Database).

Summary: transports N-methyl-4-phenylpyridinium (MPP+), a neurotoxin metabolite associated with Parkinson's disease [RGD, Feb 2006]
Function: Involved in the ATP-dependent vesicular transport of biogenic amine neurotransmitters. Pumps cytosolic monoamines including dopamine, norepinephrine, serotonin, and histamine into synaptic vesicles. Requisite for vesicular amine storage prior to secretion via exocytosis.
Similarity: Belongs to the major facilitator superfamily. Vesicular transporter family
Subcellular Location: Cytoplasmic vesicle membrane; Multi-pass membrane protein.
Subunit: Interacts with SLC6A3
Tissue Specificity: Brainstem and stomach.
KEGG pathways: Alcoholism; Amphetamine addiction; Cocaine addiction; Dopaminergic synapse; Parkinson's disease; Serotonergic synapse; Synaptic vesicle cycle
Reactome pathways: Dopamine Neurotransmitter Release Cycle; Na+/Cl- dependent neurotransmitter transporters; Neuronal System; Neurotransmitter Release Cycle; Norepinephrine Neurotransmitter Release Cycle; SLC-mediated transmembrane transport; Serotonin Neurotransmitter Release Cycle; Transmembrane transport of small molecules; Transmission across Chemical Synapses; Transport of glucose and other sugars, bile salts and organic acids, metal ions and amine compounds
GO function: amine transmembrane transporter activity (IDA); drug binding (IPI); drug transmembrane transporter activity (IEA); enzyme binding (IPI); heat shock protein binding (IPI); serotonin transmembrane transporter activity (IDA)
GO process: aging (IDA); cellular response to ammonium ion (IEP); cellular response to drug (IDA); death (IEA); endocytic recycling (IEP); glucose homeostasis (IDA); insulin secretion (IDA); locomotory behavior (IEA); monoamine transport (IDA); negative regulation of neurotransmitter transport (IMP); neurotransmitter transport (IDA); post-embryonic development (IEA); response to amphetamine (IEP); response to cocaine (IEP); response to corticosterone (IEP); response to drug (IEP); response to herbicide (IEP); response to metal ion (IEP); response to starvation (IEP); response to zinc ion (IEP); serotonin transport (IDA); synaptic vesicle amine transport (IMP)
GO component: axon terminus (IDA); cell body (IDA); cell projection (IDA); cytoplasm (IDA); dense core granule (IDA); integral component of membrane (IEA); neuron projection (IDA); neuronal cell body (IDA); synaptic vesicle (IDA); synaptic vesicle membrane (IDA); terminal bouton (IDA)
Domains: Major facilitator superfamily; Major facilitator superfamily domain; Multidrug resistance protein

This is Slc18a2, solute carrier family 18 (vesicular monoamine transporter), member 2 (Macaca mulatta).